Them5 (MGI:MGI:1913448)
Organism: Mus musculus
Type: Gene Ontology causal activity model

Other statements:
- Them5 (located in mitochondrion) [high throughput direct assay: PMID 18614015]